Pathway: 1,6-anhydro-N-acetylmuramate degradation
Organism: Bacillus cereus (strain B4264)

Class: Amino-sugar metabolism

Member: Anhydro-N-acetylmuramic acid kinase, gene anmK (BCB4264_A2420), UniProt B7H7M2, EC 2.7.1.170
  1,6-anhydro-N-acetyl-beta-muramate + ATP + H2O = N-acetyl-D-muramate 6-phosphate + ADP + H(+) [RHEA:24952]
  Function: Catalyzes the specific phosphorylation of 1,6-anhydro-N-acetylmuramic acid (anhMurNAc) with the simultaneous cleavage of the 1,6-anhydro ring, generating MurNAc-6-P. Is required for the utilization of anhMurNAc either imported from the medium or derived from its own cell wall murein, and thus plays a role in cell wall recycling.
  Evidence for the pathway: by sequence model
